RHEA:36747: UDP-Gal:alpha-D-GlcNAc-diphosphoundecaprenol beta-1,3-galactosyltransferase

Enzyme classification: EC 2.4.1.303, UDP-Gal:alpha-D-GlcNAc-diphosphoundecaprenol beta-1,3-galactosyltransferase
Equation: N-acetyl-alpha-D-glucosaminyl-di-trans,octa-cis-undecaprenyl diphosphate + UDP-alpha-D-galactose = beta-D-Gal-(1->3)-alpha-D-GlcNAc-di-trans,octa-cis-undecaprenyl diphosphate + UDP + H(+)
Participants:
- N-acetyl-alpha-D-glucosaminyl-di-trans,octa-cis-undecaprenyl diphosphate [N-acetyl-α-D-glucosaminyl-1-diphospho-ditrans,polycis-undecaprenol(2−)]: CHEBI:62959; formula C63H103NO12P2, charge -2; SMILES CC(=O)N[C@H]1[C@@H](OP(=O)([O-])OP(=O)([O-])OC/C=C(/C)CC/C=C(/C)CC/C=C(/C)CC/C=C(/C)CC/C=C(/C)CC/C=C(/C)CC/C=C(/C)CC/C=C(/C)CC/C=C(\C)CC/C=C(\C)CCC=C(C)C)O[C@H](CO)[C@@H](O)[C@@H]1O
- UDP-alpha-D-galactose [UDP-α-D-galactose(2−)]: CHEBI:66914; formula C15H22N2O17P2, charge -2; SMILES O=c1ccn([C@@H]2O[C@H](COP(=O)([O-])OP(=O)([O-])O[C@H]3O[C@H](CO)[C@H](O)[C@H](O)[C@H]3O)[C@@H](O)[C@H]2O)c(=O)[nH]1
- beta-D-Gal-(1->3)-alpha-D-GlcNAc-di-trans,octa-cis-undecaprenyl diphosphate [β-D-Gal-(1→3)-α-D-GlcNAc-diphospho-ditrans,octacis-undecaprenol(2−)]: CHEBI:73973; formula C69H113NO17P2, charge -2; SMILES CC(=O)N[C@H]1[C@@H](OP(=O)([O-])OP(=O)([O-])OC/C=C(/C)CC/C=C(/C)CC/C=C(/C)CC/C=C(/C)CC/C=C(/C)CC/C=C(/C)CC/C=C(/C)CC/C=C(/C)CC/C=C(\C)CC/C=C(\C)CCC=C(C)C)O[C@H](CO)[C@@H](O)[C@@H]1O[C@@H]1O[C@H](CO)[C@H](O)[C@H](O)[C@H]1O
- UDP [UDP(3−)]: CHEBI:58223; formula C9H11N2O12P2, charge -3; SMILES O=c1ccn([C@@H]2O[C@H](COP(=O)([O-])OP(=O)([O-])[O-])[C@@H](O)[C@H]2O)c(=O)[nH]1
- H(+) [hydron]: CHEBI:15378; formula H, charge 1; SMILES [H+]
Reaction SMILES (left to right): CC(=O)N[C@H]1[C@@H](OP(=O)([O-])OP(=O)([O-])OC/C=C(/C)CC/C=C(/C)CC/C=C(/C)CC/C=C(/C)CC/C=C(/C)CC/C=C(/C)CC/C=C(/C)CC/C=C(/C)CC/C=C(\C)CC/C=C(\C)CCC=C(C)C)O[C@H](CO)[C@@H](O)[C@@H]1O.O=C1C=CN([C@@H]2O[C@H](COP(=O)([O-])OP(=O)([O-])O[C@H]3O[C@H](CO)[C@H](O)[C@H](O)[C@H]3O)[C@@H](O)[C@H]2O)C(=O)N1>>CC(=O)N[C@H]1[C@@H](OP(=O)([O-])OP(=O)([O-])OC/C=C(/C)CC/C=C(/C)CC/C=C(/C)CC/C=C(/C)CC/C=C(/C)CC/C=C(/C)CC/C=C(/C)CC/C=C(/C)CC/C=C(\C)CC/C=C(\C)CCC=C(C)C)O[C@H](CO)[C@@H](O)[C@@H]1O[C@@H]1O[C@H](CO)[C@H](O)[C@H](O)[C@H]1O.O=C1C=CN([C@@H]2O[C@H](COP(=O)([O-])OP(=O)([O-])[O-])[C@@H](O)[C@H]2O)C(=O)N1.[H+]
Status: approved, chemically balanced.
Cross-references: MetaCyc RXN-14558; KEGG R10432

Enzymes curated in Swiss-Prot (1 proteins, 1 organisms):
- Escherichia coli: wbbD, UDP-Gal:alpha-D-GlcNAc-diphosphoundecaprenol beta-1,3-galactosyltransferase (Q03084; experimental; PMID:15625181, PMID:18536883)

Literature: PMID:15625181, PMID:18536883
